Pathway: LPS lipid A biosynthesis
Organism: Chlamydia muridarum (strain MoPn / Nigg)

Class: Bacterial outer membrane biogenesis

Member: Lipid-A-disaccharide synthase, gene lpxB (TC_0692), UniProt Q9PJY4, EC 2.4.1.182
  a lipid X + a UDP-2-N,3-O-bis[(3R)-3-hydroxyacyl]-alpha-D-glucosamine = a lipid A disaccharide + UDP + H(+) [RHEA:67828]
  Function: Condensation of UDP-2,3-diacylglucosamine and 2,3-diacylglucosamine-1-phosphate to form lipid A disaccharide, a precursor of lipid A, a phosphorylated glycolipid that anchors the lipopolysaccharide to the outer membrane of the cell.
Member: UDP-3-O-acylglucosamine N-acyltransferase, gene lpxD (TC_0514), UniProt Q9PKF1, EC 2.3.1.191
  a UDP-3-O-[(3R)-3-hydroxyacyl]-alpha-D-glucosamine + a (3R)-hydroxyacyl-[ACP] = a UDP-2-N,3-O-bis[(3R)-3-hydroxyacyl]-alpha-D-glucosamine + holo-[ACP] + H(+) [RHEA:53836]
  Function: Catalyzes the N-acylation of UDP-3-O-acylglucosamine using 3-hydroxyacyl-ACP as the acyl donor. Is involved in the biosynthesis of lipid A, a phosphorylated glycolipid that anchors the lipopolysaccharide to the outer membrane of the cell.
  Evidence for the pathway: by sequence model
